Type: peptide

Targets:
C3a receptor [C3AR1] (agonist, full agonist; pEC50 6.7; human; PMID 20527893)
C5a1 receptor [C5AR1] (agonist; pEC50 5.5; human; PMID 11403208)
C5a1 receptor [C5AR1] (agonist, full agonist; pIC50 5.4-6.7; human; PMID 9083476)

Ligand: YSFKPMPLaR